RAS-ERK signaling pathway and associated disorders
The impact of RASopathy-associated mutations on CNS development in mice and humans. Minkyung Kang, et al. Mol Brain. 2019;12:96. PMC6873535, F1

The RAS-ERK signaling pathway and associated disorders. A simplified RAS-ERK signaling pathway. Genes frequently mutated in RASopathy are colored based on the RASopathy and are displayed as a polygon depending on their functional categories. NS/NSML, Noonan syndrome/Noonan syndrome with multiple lentigines; NF1, Neurofibromatosis type 1; CS, Costello syndrome; CFCS, Cardio-facio-cutaneous syndrome; GEF, guanine exchange factor; GAP, GTPase activating protein.

Text mining of the figure suggests these Homo sapiens genes: GRB2, NF1, SOS1, CS, BRAF, RAF1
